Events in order:
1. Molecular initiating event: Decrease, Tyrosine [molecular level]
2. Key event: Decrease, dopa decarboxylase [cellular level]
3. Key event: Increase, Defects in tanning of new cuticle [individual level]
4. Key event: Increase,  impairment of cuticle sclerotization [individual level]
5. Key event: Increase,  pigmentation [individual level]
6. Key event: Increase, Incomplete ecdysis [individual level]
7. Key event: Increase,  delay in oviposition [individual level]
8. Key event: Increase, Mortality [individual level]
9. Key event: Decrease,  hatching of egg [individual level]

Causal links:
- Decrease, Tyrosine leads to Decrease, dopa decarboxylase (adjacent, evidence moderate, quantitative understanding moderate)
- Decrease, dopa decarboxylase leads to Increase, Defects in tanning of new cuticle (adjacent, evidence moderate, quantitative understanding moderate)
- Increase, Defects in tanning of new cuticle leads to Increase,  impairment of cuticle sclerotization (adjacent, evidence moderate, quantitative understanding moderate)
- Increase, Defects in tanning of new cuticle leads to Increase,  pigmentation (adjacent, evidence moderate, quantitative understanding moderate)
- Increase,  impairment of cuticle sclerotization leads to Increase, Incomplete ecdysis (adjacent, evidence moderate, quantitative understanding moderate)
- Increase,  pigmentation leads to Increase, Incomplete ecdysis (adjacent, evidence moderate, quantitative understanding moderate)
- Increase, Incomplete ecdysis leads to Increase,  delay in oviposition (adjacent, evidence moderate, quantitative understanding moderate)
- Increase, Incomplete ecdysis leads to Increase, Mortality (adjacent, evidence moderate, quantitative understanding moderate)
- Increase, Incomplete ecdysis leads to Decrease,  hatching of egg (adjacent, evidence moderate, quantitative understanding moderate)

Name: Doda decarboxylase leading to mortality
Adverse outcome pathway 466, AOP-Wiki

Abstract:
We propose this AOP associated with the molting process based on the literatures. Cuticle tanning occurs in insects immediately after hatching or molting. During this process, the cuticle becomes pigmented and sclerotized due to melanin deposition and protein crosslinking. In insects, different from mammals, melanin is synthesized mainly from dopamine, which is produced from 3,4-dihydroxyphenylalanine (DOPA) by the enzyme DOPA decarboxylase (Ddc). Silencing of Ddc has been shown to cause incomplete and premature molting or failed pupation. This process affects pigmentation and cuticle sclerosis, resulting in an incomplete moulting process. The incomplete moulting process increases the mortality rate of immature individuals and causes problems in the reproductive process.

Development strategy:
We proposed the conceptual AOP framework associated with Dopa decarboxylase leading to mortality based on the literature review. The molecular mechanism of dopa decarboxylase’s molting is relatively clear based on the paper. However, the supporting information on Dopa decarboxylase and related KEs is not sufficient yet. We believe our animal model experimental data and further gene analysis can validate the key regulators in the suggested AOP. Then, we can suggest essentiality and evidence for each KEs based on animal model studies. The process for this AOP validation needs at least one year. This AOP is related to the molting process. It is thought that it will be helpful for research use together with the existing AOP (4, 358~361).

Known modulating factors:
Modulating Factor (MF) | Influence or Outcome | KER(s) involved
| |